MNXR132262: glucuronosyltransferase

Reaction: UDP + 4-n-Octylphenol glucuronide = UDP-alpha-D-glucuronate + 4-octylphenol
Not balanced or not checked.
Compounds:
- UDP (MNXM1102128; chebi:58223), C9H11N2O12P2, charge -3, SMILES O=C1C=CN([C@@H]2O[C@H](COP(=O)([O-])OP(=O)([O-])[O-])[C@@H](O)[C@H]2O)C(=O)N1
- 4-n-Octylphenol glucuronide (MNXM166445; sabiorkM:29223)
- UDP-alpha-D-glucuronate (MNXM1104890; chebi:58052), C15H19N2O18P2, charge -3, SMILES O=C1C=CN([C@@H]2O[C@H](COP(=O)([O-])OP(=O)([O-])O[C@H]3O[C@H](C(=O)[O-])[C@@H](O)[C@H](O)[C@H]3O)[C@@H](O)[C@H]2O)C(=O)N1
- 4-octylphenol (MNXM37692; chebi:34432), C14H22O, charge 0, SMILES CCCCCCCCC1=CC=C(O)C=C1
EC numbers: 2.4.1.17 (glucuronosyltransferase)

The same reaction in each source database:
- SABIO-RK 13711: UDPglucuronate + 4-Octylphenol = UDP + 4-n-Octylphenol glucuronide
